Glutathione S-transferase mu 3 (Brain) (gene GSTM3, UniProt Q2KIV8, BMDBP01264)

Organism: Bos taurus
Type: enzyme
General function: Involved in glutathione transferase activity

Associated metabolites
Glutathione